# cis-1,2-Dihydrobenzene-1,2-diol
KEGG compound C04091
Also called: cis-Benzeneglycol; cis-Cyclohexa-3,5-diene-1,2-diol

[Properties]
  Formula: C6H8O2
  Exact mass: 112.0524
  Mol weight: 112.13

[Reactions]
  cis-1,2-Dihydrobenzene-1,2-diol + NAD+ <=> Catechol + NADH + H+ (R00812, EC 1.3.1.19)
  Benzene + Oxygen + NADH + H+ <=> cis-1,2-Dihydrobenzene-1,2-diol + NAD+ (R03543, EC 1.14.12.3)

[Pathways]
  Chlorocyclohexane and chlorobenzene degradation (map00361)
  Benzoate degradation (map00362)
  Metabolic pathways (map01100)
  Microbial metabolism in diverse environments (map01120)
  Degradation of aromatic compounds (map01220)

[Modules]
  Benzene/toluene degradation, benzene => catechol / toluene => 3-methylcatechol (M00547)

[Cross-references]
  PubChem: 6783
  ChEBI: 16190
  J-GLOBAL: J208.448A
